# Retinol metabolism (ec00830)

Organism: Escherichia coli K-12 MG1655
Source: ECMDB

## Proteins
Alcohol dehydrogenase, propanol-preferring (adhP, b1478, P39451); Aldehyde-alcohol dehydrogenase (adhE, b1241, P0A9Q7); predicted Fe-containing alcohol dehydrogenase, Pfam00465 family (yiaY, b3589, P37686)

## Metabolites
Aldehyde; Hydrogen ion; Ketone; NAD; NADH; Secondary alcohol